SP9 (Homo sapiens): relations recorded in Comparative Toxicogenomics Database

SP9 is affected by N(alpha)-methyl-L-tryptophan [PMID 31054353]; aflatoxin B1 [PMID 27153756]; benzo[a]pyrene [PMID 27901495]; bisphenol A [PMID 31601247]; cisplatin [PMID 27392435]; iron dichloride [PMID 35984750].